superpathway of heme b biosynthesis from glutamate

Organisms with evidence: Arabidopsis thaliana col, Escherichia coli K-12 substr. MG1655, Euglena gracilis, Nicotiana tabacum, Pseudomonas denitrificans, Salmonella enterica enterica serovar Typhimurium, Triticum aestivum
Source: MetaCyc
The source copy stores no step order; order and directions below are inferred from shared metabolites.

Identifier: PWY-5918
Pathway class: Heme b Biosynthesis
Sub-pathways: heme b biosynthesis I (aerobic); tetrapyrrole biosynthesis I (from glutamate)
Linked pathways: L-glutamate -> L-glutamate Biosynthesis
Expected taxonomic range: Euglenozoa; Archaea; Magnoliopsida; Pseudomonadota
Key reactions: coproporphyrinogen III oxidase
References: PMID 170266, 13680202, 15576047, 16093570, 12177321, 15144063, 12051904

Summary:
Heme (protoheme, heme b) is an iron-containing prosthetic group found in many essential proteins including cytochromes and heme-containing globins. In addition to its role in oxidative metabolism, heme also functions as a regulatory molecule in transcription, translation, protein targeting, protein stability, and cellular differentiation.

Heme is a porphyrin member of the cyclic tetrapyrroles. Even though it is biosynthesized as heme b, different derivatives of protoheme can be formed that differ in modifications to the porphyrin ring, including how it is bound to the protein, such as heme o, heme a, heme c, and heme d.

The protoheme biosynthetic pathway shown here is found in some bacteria (including Escherichia coli K-12), archaea, and plants. In these organisms the tetrapyrrole biosynthesis pathway starts with glutamate (see tetrapyrrole biosynthesis I (from glutamate)).

In many other organisms, including animals, fungi, apicomplexan protozoa (such as the malaria parasite Plasmodium falciparum [PMID 15144063]), and members of the α-proteobacteria, the tetrapyrrole biosynthesis pathway starts with glycine and succinyl-CoA (see tetrapyrrole biosynthesis II (from glycine)). Both the glycine and glutamate pathways are present in the chloroplast-containing Euglena gracilis (reviewed in [PMID 13680202, 15576047, 12051904, 16093570]).

Both tetrapyrrole biosynthetic pathways merge at the intermediate 5-aminolevulinate. However, a branch point at uroporphyrinogen-III leads to biosynthesis of different compounds such as vitamin B12 (cobalamin) (see adenosylcobalamin biosynthesis II (aerobic)), oxidized coenzyme F430 (see factor 430 biosynthesis), siroheme (see siroheme biosynthesis), and heme D biosynthesis. A second branch point at protoporphyrin IX leads to biosynthesis of chlorophyll in plants and bacteriochlorophyll in photosynthetic bacteria (see chlorophyllide a biosynthesis I (aerobic, light-dependent)). In eukaryotes, heme biosynthesis spans the mitochondrial (or plastid) and cytosol compartments.

This topic has been reviewed in [PMID 13680202, 12177321, 16093570].

Reactions in order:
1. a tRNAglu + L-glutamate + ATP => an L-glutamyl-[tRNAGlu] + diphosphate + AMP (EC 6.1.1.17; GLURS-RXN)
   enzyme: glutamyl-tRNAGlu synthetase [Bacillus subtilis], encoded by gltX (BSU00920)
   enzyme: glutamate—tRNA ligase [Escherichia coli], encoded by gltX (b2400); cofactors: Mg2+, Zn2+; inhibited by glutamyl-β-ketophosphonate-adenosine (competitive), 5'-O-[N-(L-glutamyl)-sulfamoyl] adenosine (competitive); located in cytosol
   enzyme: glutamyl-tRNAGlu synthetase, gene not recorded (protein Glutamyl-tRNAGlx synthetase)
   enzyme: glutamate-tRNA ligase [Deinococcus radiodurans], encoded by gltX
   follows step 2
2. an L-glutamyl-[tRNAGlu] + NADPH + H+ => (S)-4-amino-5-oxopentanoate + NADP+ + a tRNAglu (EC 1.2.1.70; GLUTRNAREDUCT-RXN)
   enzyme: glutamyl-tRNA reductase [Escherichia coli], encoded by hemA (b1210); located in cytosol
   enzyme: glutamyl-tRNA reductase [Arabidopsis thaliana], encoded by HEMA1 (At1g58290), HEMA2 (At1g09940)
3. (S)-4-amino-5-oxopentanoate => 5-aminolevulinate (EC 5.4.3.8; GSAAMINOTRANS-RXN)
   enzyme: glutamate-1-semialdehyde aminotransferase [Arabidopsis thaliana], encoded by GSA1 (At5g63570)
   enzyme: glutamate-1-semialdehyde aminotransferase [Escherichia coli], encoded by hemL (b0154); cofactors: pyridoxal 5'-phosphate; inhibited by carboxymethoxylamine, gabaculine; located in cytosol
   enzyme: glutamate-1-semialdehyde 2,1-aminomutase [Salmonella enterica], encoded by hemL (STM0202)
4. 2 5-aminolevulinate => H+ + 2 H2O + porphobilinogen (EC 4.2.1.24; PORPHOBILSYNTH-RXN)
   enzyme: porphobilinogen synthase [Homo sapiens], encoded by ALAD (P13716)
   enzyme: porphobilinogen synthase [Rhodobacter capsulatus], encoded by hemB (P42504)
   enzyme: porphobilinogen synthase, gene not recorded (protein δ-aminolevulinate dehydratase subunit); activated by ammonium (allosteric), K+ (allosteric), Li+ (allosteric), Rb+ (allosteric); inhibited by Mn2+, heme b, p-chloromercuribenzoate, hydrogen cyanide (competitive), pyridoxamine, pyridoxal 5'-phosphate (noncompetitive), pyridoxal, Mg2+, protoporphyrin IX
   enzyme: porphobilinogen synthase [Escherichia coli], encoded by hemB (b0369); cofactors: Zn2+; inhibited by o-phenanthroline, Mg2+; located in cytosol
   enzyme: porphobilinogen synthase [Cereibacter sphaeroides], encoded by hemB
5. 4 porphobilinogen + H2O => preuroporphyrinogen + 4 ammonium (EC 2.5.1.61; OHMETHYLBILANESYN-RXN)
   enzyme: hydroxymethylbilane synthase [Escherichia coli], encoded by hemC (b3805); cofactors: dipyrromethane cofactor; inhibited by pyridoxal 5'-phosphate, sodium tetrahydridoborate; located in cytosol
   enzyme: porphobilinogen deaminase [Arabidopsis thaliana], encoded by HEMC (At5g08280); cofactors: dipyrromethane cofactor; inhibited by Co2+, Zn2+, Ag+, Hg2+, hydroxylamine, Na+, 2-bromoporphobilinogen (competitive), ammonia, K+, Cd2+; located in chloroplast
   enzyme: porphobilinogen deaminase, gene not recorded; inhibited by I2, p-chloromercuribenzoate, Hg2+, N-ethylmaleimide
   enzyme: porphobilinogen deaminase [Homo sapiens], encoded by HMBS (P08397)
   enzyme: porphobilinogen deaminase [Cereibacter sphaeroides], encoded by hemC
6. preuroporphyrinogen => uroporphyrinogen-III + H2O (EC 4.2.1.75; UROGENIIISYN-RXN)
   enzyme: uroporphyrinogen III cosynthetase, gene not recorded; inhibited by sodium chloride, potassium chloride, Mg2+, sodium sulfate, ammonium chloride
   enzyme: uroporphyrinogen-III synthase [Escherichia coli], encoded by hemD (b3804); located in cytosol
   enzyme: uroporphyrinogen III synthase [Arabidopsis thaliana], encoded by AT2G26540 (At2g26540); located in chloroplast
   enzyme: uroporphyrinogen III synthase, gene not recorded
   enzyme: uroporphyrinogen-III synthase [Homo sapiens], encoded by UROS (P10746)
7. uroporphyrinogen-III + 4 H+ => coproporphyrinogen III + 4 CO2 (EC 4.1.1.37; UROGENDECARBOX-RXN)
   enzyme: uroporphyrinogen decarboxylase [Escherichia coli], encoded by hemE (b3997); located in cytosol
   enzyme: uroporphyrinogen decarboxylase [Homo sapiens], encoded by UROD (P06132)
   enzyme: uroporphyrinogen decarboxylase, gene not recorded; inhibited by N-ethylmaleimide, coproporphyrin I, uroporphyrin III, Cu2+, uroporphyrin I, Hg2+, porphobilinogen, phenylglyoxal, coproporphyrin III, iodoacetamide, haematoporphyrin IX
   enzyme: uroporphyrinogen decarboxylase [Nicotiana tabacum], encoded by UROD (Q42967); located in chloroplast stroma
   enzyme: uroporphyrinogen-III decarboxylase [Mus musculus], encoded by Urod (P70697)
   enzyme: uroporphyrinogen III decarboxylase [Bacillus subtilis], encoded by hemE (BSU10120); located in cytosol
   enzyme: uroporphyrinogen decarboxylase [Cereibacter sphaeroides], encoded by hemE
8. coproporphyrinogen III + oxygen + 2 H+ => protoporphyrinogen IX + 2 CO2 + 2 H2O (EC 1.3.3.3; RXN0-1461)
   enzyme: coproporphyrinogen III oxidase [Escherichia coli], encoded by hemF (b2436); cofactors: Mn2+; inhibited by protoporphyrin IX; located in cytosol
   enzyme: coproporphyrinogen III oxidase [Glycine max], encoded by CPO (P35055)
   enzyme: coproporphyrinogen III oxidase, gene not recorded
   enzyme: coproporphyrinogen III oxidase [Arabidopsis thaliana], encoded by HEMF1 (At1g03475); located in plastid
   enzyme: coproporphyrinogen-III oxidase [Homo sapiens], encoded by CPOX (P36551); located in mitochondrion
   enzyme: coproporphyrinogen III oxidase [Cereibacter sphaeroides], encoded by hemF; located in cytosol
9. protoporphyrinogen IX + 3 oxygen => protoporphyrin IX + 3 hydrogen peroxide (EC 1.3.3.4; PROTOPORGENOXI-RXN)
   enzyme: protoporphyrinogen IX oxidase [Nicotiana tabacum], encoded by PPXII (O24164); inhibited by acifluorfen; located in mitochondrion
   enzyme: protoporphyrinogen oxidase [Synechocystis sp. PCC 6803], encoded by hemJ (slr1790)
   enzyme: protoporphyrinogen oxidase [Homo sapiens], encoded by PPOX (P50336); cofactors: FAD; inhibited by acifluorfen; located in mitochondrion
   enzyme: protoporphyrinogen oxidase [Arabidopsis thaliana], encoded by PPOX (At4g01690); inhibited by acifluorfen
   enzyme: protoporphyrinogen oxidase [Escherichia coli], encoded by hemG (b3850); located in cytosol, membrane
10. protoporphyrin IX + Fe2+ <=> protoheme + 2 H+ (EC 4.98.1.1; PROTOHEMEFERROCHELAT-RXN)
   enzyme: deferrochelatase [Escherichia coli], encoded by yfeX (b2431); located in cytosol
   enzyme: ferrochelatase [Escherichia coli], encoded by hemH (b0475); located in cytosol
   enzyme: deferrochelatase [Escherichia coli], encoded by efeB (b1019); located in periplasm (sensu Gram-negative Bacteria), cytosol
   enzyme: ferrochelatase [Homo sapiens], encoded by FECH (P22830); located in mitochondrion
   enzyme: ferrochelatase [Cereibacter sphaeroides], encoded by hemH; located in membrane
   enzyme: ferrochelatase [Synechocystis sp. PCC 6803], encoded by hemH

Genes (29): gltX, hemA, HEMA1, HEMA2, GSA1, hemL, ALAD, hemB, hemC, HEMC, HMBS, hemD, AT2G26540, UROS, hemE, UROD, Urod, hemF, CPO, HEMF1, CPOX, PPXII, hemJ, PPOX, hemG, yfeX, hemH, efeB, FECH
